Receptor: Nectin1
Organism: Mus musculus
Protein name: Nectin-1

Ligands in cell-cell communication lists:
Nectin1 (Nectin-1): listed by ConnectomeDB2025, NicheNet v1; inferred from the human pair; PMID 12011057
Nectin3 (Nectin-3): listed by ConnectomeDB2025, NicheNet v1; inferred from the human pair; PMID 11544254, 12011057
Afdn (Afadin): listed by CellTalkDB; PMID 10225955
Cadm3 (Cell adhesion molecule 3): listed by ConnectomeDB2025; inferred from the human pair; PMID 15741237
Cd96 (T-cell surface protein tactile): listed by ConnectomeDB2025; inferred from the human pair; PMID 30759143
Nectin4 (Nectin-4): listed by ConnectomeDB2025; inferred from the human pair; PMID 11544254, 12011057
Psen1 (Presenilin-1): listed by CellTalkDB; PMID 12376527
Pvr: listed by NicheNet v1; predicted